Candidate Homo sapiens genes, from OCR of the figure and alias matching: GABPA, NFE2L2, HMOX1, NQO1, SOD1, SOD2, SOD3, CAT, CRAT, GLYAT, MMP9, GPX1, GPX2, GPX3, GPX4, GPX5, GPX6, GPX7, GPX8, VEGFA, VEGFB, VEGFC, VEGFD, PGF, SLCO6A1, GSTK1, GSTA1, GSTA2, GSTA3, GSTA4, GSTA5, GSTM1, GSTM2, GSTM3, GSTM4, GSTM5, GSTO1, GSTO2, GSTP1, GSTT1, GSTT2, GSTZ1, GSTT2B

Caption: Schematic representation of NRF2/KEAP1 signaling pathway modulation by natural (in black) and synthetic (in red) compounds
Paper: Role of Natural and Synthetic Compounds in Modulating NRF2/KEAP1 Signaling Pathway in Prostate Cancer. Giovanni Tossetta, et al. Cancers (Basel). 2023 Jun;15(11). PMC10252740, F1
Pathway figure: Natural and Synthetic Compounds in Modulating NRF2/KEAP1 Signaling Pathway in Prostate Cancer
